One subsystem of iNF517, a genome-scale metabolic model of Lactococcus lactis subsp. cremoris MG1363: 105 reactions.

Boundary reactions, extracellular space, leaves the system: 2 Aminoethyl phosphonate; 2 hydroxy 3 methyl butanoate; 2 hydroxy 3 methyl pentanoate; L 2 hydroxyisocaproate; 2 methyl butanoic acid; 2 methylbutyraldehyde; 2 methylpropanoic acid; 3 methylbutanoic acid; 3 methylbutanal; 4-Aminobutanoate; Acetate; Acetaldehyde; N Acetyl D galactosamine; N-Acetyl-D-glucosamine; N-Acetyl-D-mannosamine; R Acetoin; 2-Oxoglutarate; D-Alanine; L-Asparagine; R R 2 3 Butanediol; Benzaldehyde; Cellobiose; Methanethiol; Choline; Citrate; Dihydroxyacetone; Diacetyl; Deoxyribose; Ethanol; Folate; Formate; D-Fructose; D-Galactose; Galactitol; Glycolaldehyde; D Gluconate; L-Glutamine; Glycine betaine; Glycerol 3-phosphate; Glycerol; Hydrogen sulfide; Hypoxanthine; L-Lactate; Lactose; L-Malate; Maltose; D-Mannose; D-Methionine; D-Mannitol; NMN; O2; L Ornithine; Phenylacetaldehyde; Phenylethyl alcohol; Diphosphate; L-Proline; Putrescine; Pyruvate; D-Ribose; D-Sorbitol; D-Serine; Sulfate; Spermidine; Succinate; Sucrose; Trehalose; L-Tyrosine.

Boundary reactions, extracellular space, both ways: 4-Aminobenzoate; Adenine; L-Aspartate; CO2; Fe2+; Iron (Fe3+); Guanine; H2O; H+; Inosine; Manganese; Nicotinate; Ammonium; Orotate; L-Phenylalanine; Phosphate; (R)-Pantothenate; Riboflavin; Thiamin; Thymidine; Uracil; Xanthine; Zinc.

Boundary reactions, extracellular space, enters the system: L-Alanine; L-Arginine; L-Cysteine; D-Glucose; L-Glutamate; Glycine; L-Histidine; L-Isoleucine; L-Leucine; L-Lysine; L-Methionine; L-Serine; L-Threonine; L-Valine.

Boundary reactions, extracellular space, closed by default: L-Tryptophan.

Subsystem: Extracellular exchange